Ortholog: BTB/POZ domain-containing protein KCTD6
KEGG ortholog K21916
Symbol: KCTD6

[Functional classification]
- KEGG Orthology (KO) > Brite Hierarchies > Protein families: genetic information processing > Ubiquitin system
- Ubiquitin system > Ubiquitin ligases (E3) > Multi subunit Ring-finger type E3 > Cul3 complex > Adoptor and target recognizing subunit (BTB)

[Genes in model organisms]
- Homo sapiens (human): KCTD6
- Mus musculus (house mouse): Kctd6
- Rattus norvegicus (rat): Kctd6
- Danio rerio (zebrafish): kctd6a, kctd6b

[References]
- Lange S et al. Obscurin and KCTD6 regulate cullin-dependent small ankyrin-1 (sAnk1.5) protein turnover. Mol Biol Cell 23:2490-504 (2012) PMID:22573887
